Reaction: threo-3-hydroxy-L-aspartate ammonia-lyase
KEGG reaction R05758

Equation
threo-3-Hydroxy-L-aspartate <=> Oxaloacetate + Ammonia

Compounds
Ammonia (C00014, NH3)
Oxaloacetate (C00036, C4H4O5)
threo-3-Hydroxy-L-aspartate (C11511, C4H7NO5)

Substrate-product pairs
Oxaloacetate / threo-3-Hydroxy-L-aspartate (RC02449)

Enzymes
threo-3-hydroxy-L-aspartate ammonia-lyase (EC 4.3.1.16)

Cross-references
RHEA: 12427
